Regulon: Zur regulon
Organism: Listeria welshimeri serovar 6b str. SLCC5334
Source: RegPrecise 3
Regulator type: Transcription factor
Regulation mode: repressor
Size: 8 genes in 4 operons
Method: comparative genomics reconstruction; positions are relative to the first gene's start codon
Biological process: Zinc homeostasis
Effector: Zinc ion, (Zn2+)
Regulator family: FUR
Regulator locus tag: lwe1461
Regulog: Zur - Listeriaceae

Regulated operons:
- znuA-znuC-znuB. Sites: CAAATAAGAATGATTACGTTTTG at -97 (score 5.7); TAAATCGTAATCATTACGAAAAA at -34 (score 6.1). Genes: znuA (lwe0129): Zinc ABC transporter, periplasmic-binding protein ZnuA; znuC (lwe0130): Zinc ABC transporter, ATP-binding protein ZnuC; znuB (lwe0131): Zinc ABC transporter, inner membrane permease protein ZnuB.
- znuC2-znuB2-zur. Site: TAATTCGAAGTAATTACGATTTA at -89 (score 6.2). Genes: znuC2 (lwe1463): Zinc ABC transporter, ATP-binding protein ZnuC; znuB2 (lwe1462): Zinc ABC transporter, inner membrane permease protein ZnuB; zur (lwe1461): Zinc homeostasis transcriptional regulator Zur, Fur family.
- znuA2. Sites: TAAATCGTAATTGCTACGATTAG at -69 (score 5.9); TAAACAAGAATAATTTCGATTTA at -37 (score 5.6). Genes: znuA2 (lwe1689): Zinc ABC transporter, periplasmic-binding protein ZnuA.
- rpsN2. Site: TAAATCGGAATGATTATTATTTA at -39 (score 6.3). Genes: rpsN2 (lwe1901): SSU ribosomal protein S14p.
